A glycan

## Properties
- Mass: 1039.9
- Composition: (Gal)1 (GalNAc)2 (LFuc)1 (Neu5Gc)1

This glycan is (Gal)1 (GalNAc)2 (LFuc)1 (Neu5Gc)1.
KEGG glycan G03086

## Cross-references
- CCSD
- GlyTouCan: G82906DM
- JCGGDB: JCGG-STR009947
